Pathway: beta-carotene biosynthesis
Organism: Fusarium fujikuroi (Bakanae and foot rot disease fungus) (Gibberella fujikuroi)

Class: Carotenoid biosynthesis

Member: Bifunctional lycopene cyclase/phytoene synthase, gene carRA, UniProt Q8X0Z1, EC 5.5.1.19, 2.5.1.32
  all-trans-lycopene = gamma-carotene [RHEA:32219] PMID:12172798
  gamma-carotene = all-trans-beta-carotene [RHEA:32239] PMID:12172798
  2 (2E,6E,10E)-geranylgeranyl diphosphate => 15-cis-phytoene + 2 diphosphate [RHEA:34475] PMID:12172798
  2 (2E,6E,10E)-geranylgeranyl diphosphate => (1R,2R,3R)-prephytoene diphosphate + diphosphate [RHEA:22296] PMID:12172798
  (1R,2R,3R)-prephytoene diphosphate => 15-cis-phytoene + diphosphate [RHEA:34479] PMID:12172798
  Location: Membrane; Multi-pass membrane protein
  Function: Bifunctional enzyme; part of the car gene cluster that mediates the biosynthesis of neurosporaxanthin, a carboxylic apocarotenoid acting as an essential protective pigments and leading to orange pigmentation (PubMed:12172798). CarAR catalyzes the first step of the pathway by converting geranylgeranyl diphosphate to phytoene, as well as the later cyclization step that transforms the carB product lycopene into gamma-carotene (PubMed:12172798). CarAR also converts part of gamma-carotene into beta-carotene (PubMed:12172798). Neurosporaxanthin is synthesized from geranyl-geranyl pyrophosphate (GGPP) through several enzymatic activities. Phytoene synthase activity performed by the bifunctional enzyme carAR first produces phytoene from geranyl-geranyl pyrophosphate (GGPP). The phytoene dehydrogenase carB then introduces 4 desaturations to lead to lycopene which is substrate of the carotene cyclase activity of carAR that leads to the production of gamma-carotene. CarB then performs a 5th desaturation reaction to yield torulene. Torulene is the substrate of the dioxidase carT that breaks the molecule, removing five carbon atoms to yield beta-apo-4'-carotenal, whereas the aldehyde dehydrogenase carD mediates the last step by converting beta-apo-4'-carotenal into neurosporaxanthin (Probable).
  Evidence for the pathway: experimental (PMID:12172798)
